4-hydroxyindole-3-carbonyl nitrile biosynthesis

Organisms with evidence: Arabidopsis thaliana
Source: PlantCyc 17.0

Reaction steps:
1. L-tryptophan + dioxygen + a reduced [NADPH-hemoprotein reductase] => N2-hydroxy-L-tryptophan + an oxidized [NADPH-hemoprotein reductase] + H2O + H+ (RXN-12061)
   enzyme: L-tryptophan N-monooxygenase [Arabidopsis thaliana], encoded by AT4G39950; located in chloroplast; evidence: PMID 15148388, 10681464, 10922360, 12464638. Note: CYP79B2 and CYP79B3 are involved in both glucosinolate biosynthesis and auxin biosynthesis. Single mutants have significantly reduced indolic glucosinolates, whereas double mutants have un-detectable indolic glucosinolates and decreased level of IAA. Recently, it was shown that double mutants were also devoid of camalexin, suggesting CYP79B2 and CYP79B3 are also involved in camalexin biosynthesis. Labeling experiments with indole-3-acetaldoxime confirmed that this intermediate is incorporated into camalexin. The induction of CYP79B2 but not CYP79B3 transcripts is closely correlated with camalexin biosynthesis, suggesting CYP79B2 plays an important role in camalexin biosynthesis.
   enzyme: L-tryptophan N-monooxygenase [Arabidopsis thaliana], encoded by AT2G22330; evidence: PMID 15148388, 12464638, 10681464. Note: CYP79B3 and CYP79B2 are involved in both glucosinolate biosynthesis and auxin biosynthesis. Single mutants have significantly reduced indolic glucosinolates, whereas double mutants have un-detectable indolic glucosinolates and reduced IAA. Recently, it was shown that double mutants were also devoid of camalexin, suggesting CYP79B2 and CYP79B3 are also involved in camalexin biosynthesis. Labeling experiments with indole-3-acetaldoxime confirmed that this intermediate is incorporated into camalexin. The induction of CYP79B2 but not CYP79B3 transcripts is closely correlated with camalexin biosynthesis, suggesting CYP79B2 plays an important role in camalexin biosynthesis.
2. N2-hydroxy-L-tryptophan + dioxygen + a reduced [NADPH-hemoprotein reductase] => N2,N2-dihydroxy-L-tryptophan + an oxidized [NADPH-hemoprotein reductase] + H2O (RXN-12062)
   enzyme: N-hydroxy-L-tryptophan monooxygenase [Arabidopsis thaliana], encoded by AT4G39950; located in chloroplast; evidence: PMID 15148388, 10681464, 10922360, 12464638. Note: CYP79B2 and CYP79B3 are involved in both glucosinolate biosynthesis and auxin biosynthesis. Single mutants have significantly reduced indolic glucosinolates, whereas double mutants have un-detectable indolic glucosinolates and decreased level of IAA. Recently, it was shown that double mutants were also devoid of camalexin, suggesting CYP79B2 and CYP79B3 are also involved in camalexin biosynthesis. Labeling experiments with indole-3-acetaldoxime confirmed that this intermediate is incorporated into camalexin. The induction of CYP79B2 but not CYP79B3 transcripts is closely correlated with camalexin biosynthesis, suggesting CYP79B2 plays an important role in camalexin biosynthesis.
   enzyme: N-hydroxy-L-tryptophan monooxygenase [Arabidopsis thaliana], encoded by AT2G22330; evidence: PMID 15148388, 12464638, 10681464. Note: CYP79B3 and CYP79B2 are involved in both glucosinolate biosynthesis and auxin biosynthesis. Single mutants have significantly reduced indolic glucosinolates, whereas double mutants have un-detectable indolic glucosinolates and reduced IAA. Recently, it was shown that double mutants were also devoid of camalexin, suggesting CYP79B2 and CYP79B3 are also involved in camalexin biosynthesis. Labeling experiments with indole-3-acetaldoxime confirmed that this intermediate is incorporated into camalexin. The induction of CYP79B2 but not CYP79B3 transcripts is closely correlated with camalexin biosynthesis, suggesting CYP79B2 plays an important role in camalexin biosynthesis.
3. H+ + N2,N2-dihydroxy-L-tryptophan => (E)-(indol-3-yl)acetaldehyde oxime + CO2 + H2O (RXN-12063; spontaneous)
   enzyme: N,N-dihydroxy-L-tryptophan decarboxylase [Arabidopsis thaliana], encoded by AT4G39950; located in chloroplast; evidence: PMID 15148388, 10681464, 10922360, 12464638. Note: CYP79B2 and CYP79B3 are involved in both glucosinolate biosynthesis and auxin biosynthesis. Single mutants have significantly reduced indolic glucosinolates, whereas double mutants have un-detectable indolic glucosinolates and decreased level of IAA. Recently, it was shown that double mutants were also devoid of camalexin, suggesting CYP79B2 and CYP79B3 are also involved in camalexin biosynthesis. Labeling experiments with indole-3-acetaldoxime confirmed that this intermediate is incorporated into camalexin. The induction of CYP79B2 but not CYP79B3 transcripts is closely correlated with camalexin biosynthesis, suggesting CYP79B2 plays an important role in camalexin biosynthesis.
   enzyme: N,N-dihydroxy-L-tryptophan decarboxylase [Arabidopsis thaliana], encoded by AT2G22330; evidence: PMID 15148388, 12464638, 10681464. Note: CYP79B3 and CYP79B2 are involved in both glucosinolate biosynthesis and auxin biosynthesis. Single mutants have significantly reduced indolic glucosinolates, whereas double mutants have un-detectable indolic glucosinolates and reduced IAA. Recently, it was shown that double mutants were also devoid of camalexin, suggesting CYP79B2 and CYP79B3 are also involved in camalexin biosynthesis. Labeling experiments with indole-3-acetaldoxime confirmed that this intermediate is incorporated into camalexin. The induction of CYP79B2 but not CYP79B3 transcripts is closely correlated with camalexin biosynthesis, suggesting CYP79B2 plays an important role in camalexin biosynthesis.
4. (E)-(indol-3-yl)acetaldehyde oxime <=> (Z)-indol-3-ylacetaldoxime (RXN-19840)
   no enzyme is linked to this step in the database
5. (Z)-indol-3-ylacetaldoxime => (indol-3-yl)acetonitrile + H2O (RXN-19841)
   no enzyme is linked to this step in the database
6. (indol-3-yl)acetonitrile + dioxygen + a reduced [NADPH-hemoprotein reductase] => 2-hydroxy-2-(1H-indol-3-yl)acetonitrile + H2O + an oxidized [NADPH-hemoprotein reductase] (RXN-19839)
   no enzyme is linked to this step in the database
7. 2-hydroxy-2-(1H-indol-3-yl)acetonitrile + dioxygen => indole-3-carbonyl nitrile + hydrogen peroxide (EC 1.1.3; RXN-20042)
   enzyme: 2-hydroxy-2-(1H-indol-3-yl)acetonitrile oxidase [Arabidopsis thaliana], encoded by FOX1 (AT1G26380); evidence: PMID 26352477. Note: The FOX1 gene encodes a flavin-dependent oxidoreductase similar to the berberine-bridge forming enzymes (see for example EC 1.21.3.3, reticuline oxidase). The gene highly coexpressed with CYP71A12, and was thus a candidate for being involved in formation of 4-hydroxyindole-3-carbonyl nitrile and its derivatives. A homozygous T-DNA insertion line for the gene showed 3- to 5-fold reduction in levels of indole-3-carbonyl nitrile and its metabolites. The mutant accumulated indole-3-carboxaldehyde, the expected hydrolysis product of the indole-3-cyanohydrin intermediate. Expression of the CYP71A12 gene along with FOX1 in yeast microsomes was sufficient to catalyze the conversion of (E)-(indol-3-yl)acetaldehyde oxime to indole-3-carbonyl nitrile. In addition, the mutant accumulated assorted indole cyanogenic glycosides not previously observed in plants. Thus, disruption of the indole-3-carbonyl nitrile pathway at the FOX1-catalyzed step leads to capture of some portion of the cyanohydrin intermediate by non-specific glycosyltransferases, paralleling dhurrin biosynthesis.
8. indole-3-carbonyl nitrile + a reduced [NADPH-hemoprotein reductase] + dioxygen => 4-hydroxyindole-3-carbonyl nitrile + an oxidized [NADPH-hemoprotein reductase] + H2O (EC 1.14.14.165; RXN-20040)
   enzyme: indole-3-carbonyl nitrile 4-hydroxylase [Arabidopsis thaliana], encoded by AT4G31970; evidence: PMID 18291319, 26352477. Note: The CYP82C2 gene of Arabidopsis thaliana, which encodes a cytochrome P-450 enzyme, is highly expressed under a variety of pathogen treatment conditions. One of the enzyme's activities was found to be the hydroxylation of xanthotoxin to 5-hydroxyxanthotoxin. Xanthotoxin is a therapeutic furanocoumarin, or psoralen, that is primarily found in plants belonging to the Apiaceae and Rutaceae families. The product, 5-hydroxyxanthotoxin, is glycosylated in plants at the newly introduced hydroxyl group|. The related Arabidopsis cytochrome P-P450 CYP82C4 is also able to catalyze this activity. A second activity is the 4-hydroxylation of indole-3-carbonyl nitrile to form 4-hydroxyindole-3-carbonyl nitrile. The α-ketonitrile of these compounds is susceptible to nucleophilic attack, resulting in the displacement of a cyanide ion.

Genes (4): AT4G39950, AT2G22330, FOX1, AT4G31970

Identifier: PWY-8024
Pathway class: Nitrogen-Containing Secondary Compound Biosynthesis
Expected taxonomic range: Viridiplantae
References: PMID 26352477, 25953104

Summary:
Indole-3-carbonyl nitrile (ICN) is a novel secondary metabolite observed in Arabidopsis thaliana. The compound contains a highly reactive α-ketonitrile moiety that has not been found in any plant natural product previously [PMID 26352477]. The α-ketonitrile is susceptible to nucleophilic attack, leading to the displacement of a cyanide ion, a common defense mechanism in cyanogenic plants. ICN is formed from L-tryptophan by the action of two cytochrome P-450 enzymes encoded by the CYP79B2 and CYP71A12 genes and a hydrogen peroxide-producing oxidoreductase encoded by the FOX1 gene. The early steps in its biosynthesis is identical to those of camalexin biosynthesis. However, CYP71A12 differs from CYP71A13, which participates in camalexin biosynthesis, by stopping catalysis when 2-hydroxy-2-(1H-indol-3-yl)acetonitrile is formed [PMID 26352477]. CYP71A13 appears to catalyze an additional dehydration reaction, forming dehydro(indole-3-yl)acetonitrile [PMID 25953104]. ICN is hydroxylated by another cytochrome P-450, CYP82C2, to form 4-hydroxyindole-3-carbonyl nitrile. This compound is presumably converted in vivo to form thiazolated compounds. However, the later part of the pathway has not been described yet [PMID 26352477].
